A lipid-related gene of Mus musculus (LIPID MAPS Proteome Database).

GO function: biotin-[acetyl-CoA-carboxylase] ligase activity (IEA); biotin binding (IEA); biotin-[propionyl-CoA-carboxylase (ATP-hydrolyzing)] ligase activity (IEA)
GO process: cell proliferation (IEA); histone biotinylation (IEA); response to biotin (IEA)
GO component: chromatin (IEA); cytosol (IEA); mitochondrion (IDA); nuclear lamina (IEA); nuclear matrix (IEA)
Domains: Biotin protein ligase, C-terminal; Biotin--acetyl-CoA-carboxylase ligase; Biotin/lipoate A/B protein ligase

This is Hlcs, holocarboxylase synthetase (biotin- [propriony-Coenzyme A-carboxylase (ATP-hydrolysing)] ligase) (Mus musculus).